# acyl-CoA thioesterase
KEGG ortholog K02614
Symbol: paaI
EC: 3.1.2.-

## Reactions catalysed
- Phenylacetyl-CoA + H2O <=> Phenylacetic acid + CoA (R09840)

## Pathways
- Phenylalanine metabolism (map00360)
- Metabolic pathways (map01100)

## Genes in model organisms
- Escherichia coli K-12 MG1655: paaI

## Cross-references
- COG: COG2050

## References
- Ferrandez A et al. Catabolism of phenylacetic acid in Escherichia coli. Characterization of a new aerobic hybrid pathway. J Biol Chem 273:25974-86 (1998) PMID:9748275
- Song F et al. Structure, function, and mechanism of the phenylacetate pathway hot dog-fold thioesterase PaaI. J Biol Chem 281:11028-38 (2006) doi:10.1074/jbc.M513896200
